Reaction: (2Z,6E)-farnesol + NADP(+) = H(+) + NADPH + (11R)-dihydroartemisinic aldehyde
Mass and charge balanced.
Compounds:
- (2Z,6E)-farnesol (MNXM1107774; chebi:16774), C15H26O, charge 0, SMILES CC(C)=CCC/C(C)=C/CC/C(C)=C\CO
- NADP(+) (MNXM5; chebi:58349), C21H25N7O17P3, charge -3, SMILES NC(=O)C1=CC=C[N+]([C@@H]2O[C@H](COP(=O)([O-])OP(=O)([O-])OC[C@H]3O[C@@H](N4C=NC5=C4N=CN=C5N)[C@H](OP(=O)([O-])[O-])[C@@H]3O)[C@@H](O)[C@H]2O)=C1
- H(+) (MNXM1; mnx:PROTON), H, charge 1, SMILES [H+]
- NADPH (MNXM738702; chebi:57783), C21H26N7O17P3, charge -4, SMILES NC(=O)C1=CN([C@@H]2O[C@H](COP(=O)([O-])OP(=O)([O-])OC[C@H]3O[C@@H](N4C=NC5=C4N=CN=C5N)[C@H](OP(=O)([O-])[O-])[C@@H]3O)[C@@H](O)[C@H]2O)C=CC1
- (11R)-dihydroartemisinic aldehyde (MNXM9378; chebi:64691), C15H24O, charge 0, SMILES CC1=C[C@H]2[C@@H](CC1)[C@H](C)CC[C@H]2[C@@H](C)C=O

The same reaction in each source database:
- ModelSEED: NADP + 2-cis,6-trans-Farnesol = NADPH + H+ + (11R)-dihydroartemisinic aldehyde

Names: alcohol dehydrogenase [NAD(P)+]; ALCOHOL-DEHYDROGENASE-NADP+-RXN.c.metaexp.2-CIS6-TRANS-FARNESOL_CPD-7558_NADP_NADPH; alcohol dehydrogenase [NAD(P)]; alcohol:NAD(P)+ oxidoreductase; aldehyde reductase (NADPH/NADH); retinal reductase; alcohol dehydrogenase [NAD(P)(+)]
EC numbers: 1.1.1.71 (alcohol dehydrogenase [NAD(P)(+)])
Source identifiers: ModelSEED rxn35713
MetaNetX MNXR181050
